8-hydroxyefavirenz
Homo sapiens, Comparative Toxicogenomics Database, MeSH C570209

Effects on cell and tissue processes:
- [Rifampin results in increased xenobiotic catabolic process] which results in increased chemical synthesis of 8-hydroxyefavirenz, in Hepatocytes, Cell Line, Tumor (PMID 27917125)
- [Rifampin results in increased xenobiotic catabolic process] which results in increased chemical synthesis of 8-hydroxyefavirenz, in Hepatocytes, Cells, Cultured (PMID 27917125)
